Organism: Rattus norvegicus
Source: CORUM
Purification: x-ray crystallography
Reference: PMID 15316007

Subunits (3):
- Stxbp5 (syntaxin binding protein 5): Syntaxin-binding protein 5
- Snap25 (synaptosome associated protein 25): Synaptosomal-associated protein 25
- Stx1a (syntaxin 1A): Syntaxin-1A

Complex: SNARE complex (Stx1a, Snap25, Stxbp5)
SNARE (N-ethylmaleimide-sensitive factor attachment protein receptor) complexes are responsible for membrane fusion in the secretory pathway.
Functions: vesicle fusion; synaptic vesicle transport; synaptic vesicle exocytosis
